Reaction: (S)-4-hydroxymandelate + L-erythro-7,8-dihydrobiopterin + H2O = (6R)-5,6,7,8-tetrahydrobiopterin + (S)-mandelate + O2
Mass and charge balanced.

The same reaction in each source database:
- ModelSEED: O2 + (S)-Mandelate + TETRA-H-BIOPTERIN = H2O + (S)-4-Hydroxymandelate + BIOPTERIN

Names: mandelate 4-monooxygenase; (S)-2-hydroxy-2-phenylacetate,tetrahydrobiopterin:oxygen oxidoreductase (4-hydroxylating); L-mandelate 4-hydroxylase; MANDELATE-4-MONOOXYGENASE-RXN.c; mandelic acid 4-hydroxylase
EC numbers: 1.14.16.6 (mandelate 4-monooxygenase)
Source identifiers: ModelSEED rxn20167
MetaNetX MNXR175558
